OR6W1P (Homo sapiens): relations recorded in Comparative Toxicogenomics Database

OR6W1P is affected by benzo[a]pyrene [PMID 27901495]; crocidolite asbestos [PMID 17331233].